Flame Retardants
Larus delawarensis, Comparative Toxicogenomics Database, MeSH D005411

Flame Retardants results in increased expression of mRNA:
- DIO1, DIO2, IGF1, SLC5A5, TRH (PMID 30103139)

Flame Retardants results in decreased expression of mRNA:
- THRA, THRB, TTR (PMID 30103139)

Effects on cell and tissue processes:
- Flame Retardants results in increased response to toxic substance, in Liver (PMID 30103139)
- [Flame Retardants results in increased response to toxic substance] which results in increased abundance of Halogenated Diphenyl Ethers, in Liver (PMID 30103139)
